Outline of aflatoxin biosynthetic pathway and inhibition steps by dichlorvos (DV)
Detection of Aflatoxigenic and Atoxigenic Mexican Aspergillus Strains by the Dichlorvos–Ammonia (DV–AM) Method. Masayo Kushiro, et al. Toxins (Basel). 2018 Jul;10(7):263. PMC6070877, F1
